Reaction catalysed:
- IMP + L-aspartate + GTP = N(6)-(1,2-dicarboxyethyl)-AMP + GDP + phosphate + 2 H(+)
Rhea reactions: IMP + L-aspartate + GTP = N(6)-(1,2-dicarboxyethyl)-AMP + GDP + phosphate + 2 H(+) (RHEA:15753)
Cofactors recorded on its proteins: Mg(2+) (828)
Pathways recorded on its proteins:
- Purine metabolism; AMP biosynthesis via de novo pathway; AMP from IMP (828)

Swiss-Prot proteins (828 in 804 organisms):
- Acaryochloris marina (strain MBIC 11017): purA (B0CBU2)
- Acetivibrio thermocellus (strain ATCC 27405 / DSM 1237 / JCM 9322 / NBRC 103400 / NCIMB 10682 / NRRL B-4536 / VPI 7372) (Clostridium thermocellum): purA (A3DK09)
- Acidiphilium cryptum (strain JF-5): purA (A5G293)
- Acidithiobacillus ferrooxidans (Thiobacillus ferrooxidans): purA (P52151)
- Acidothermus cellulolyticus (strain ATCC 43068 / DSM 8971 / 11B): purA (A0LWT8)
- Acidovorax ebreus (strain TPSY) (Diaphorobacter sp. (strain TPSY)): purA (B9MFY7)
- Acidovorax sp. (strain JS42): purA (A1W588)
- Acinetobacter baylyi (strain ATCC 33305 / BD413 / ADP1): purA (Q6FCS7)
- Actinobacillus pleuropneumoniae serotype 3 (strain JL03): purA (B0BQ12)
- Actinobacillus pleuropneumoniae serotype 5b (strain L20): purA (A3N181)
- Actinobacillus pleuropneumoniae serotype 7 (strain AP76): purA (B3H1V8)
- Actinobacillus succinogenes (strain ATCC 55618 / DSM 22257 / CCUG 43843 / 130Z): purA (A6VQD4)
- Aedes aegypti (Yellowfever mosquito) (Culex aegypti): AAEL003161 (Q17G75)
- Aggregatibacter actinomycetemcomitans (Actinobacillus actinomycetemcomitans) (Haemophilus actinomycetemcomitans): purA (P96771)
- Agrobacterium fabrum (strain C58 / ATCC 33970) (Agrobacterium tumefaciens (strain C58)): purA (Q8UCN6)
- Ajellomyces capsulatus (strain G186AR / H82 / ATCC MYA-2454 / RMSCC 2432) (Darling's disease fungus) (Histoplasma capsulatum): HCBG_03848 (C0NL18)
- Ajellomyces capsulatus (strain H143) (Darling's disease fungus) (Histoplasma capsulatum): HCDG_03993 (C6HBB1)
- Ajellomyces dermatitidis (strain ER-3 / ATCC MYA-2586) (Blastomyces dermatitidis): BDCG_00972 (C5GA45)
- Albidiferax ferrireducens (strain ATCC BAA-621 / DSM 15236 / T118) (Rhodoferax ferrireducens): purA (Q21W39)
- Alcanivorax borkumensis (strain ATCC 700651 / DSM 11573 / NCIMB 13689 / SK2): purA (Q0VMF3)
- Aliarcobacter butzleri (strain RM4018) (Arcobacter butzleri): purA (A8ER43)
- Aliivibrio fischeri (strain ATCC 700601 / ES114) (Vibrio fischeri): purA (Q5E2D3)
- Alkalilimnicola ehrlichii (strain ATCC BAA-1101 / DSM 17681 / MLHE-1): purA (Q0AB55)
- Alkaliphilus metalliredigens (strain QYMF): purA (A6TXB3)
- Alteromonas mediterranea (strain DSM 17117 / CIP 110805 / LMG 28347 / Deep ecotype): purA (B4S195)
- Anaeromyxobacter dehalogenans (strain 2CP-C): purA (Q2IQF7)
- Anaeromyxobacter dehalogenans (strain ATCC BAA-258 / DSM 21875 / 2CP-1): purA (B8JDH9)
- Anaeromyxobacter sp. (strain Fw109-5): purA (A7HDA9)
- Anaeromyxobacter sp. (strain K): purA (B4UGW9)
- Anaplasma marginale (strain St. Maries): purA (Q5PAA8)
- Aquifex aeolicus (strain VF5): purA (O67321)
- Arabidopsis thaliana (Mouse-ear cress): PURA (Q96529)
- Archaeoglobus fulgidus (strain ATCC 49558 / DSM 4304 / JCM 9628 / NBRC 100126 / VC-16): purA (O29417)
- Aromatoleum aromaticum (strain DSM 19018 / LMG 30748 / EbN1) (Azoarcus sp. (strain EbN1)): purA (Q5P7C4)
- Arthrobacter sp. (strain FB24): purA (A0JSA1)
- Arthroderma otae (strain ATCC MYA-4605 / CBS 113480) (Microsporum canis): MCYG_00394 (C5FC83)
- Aspergillus clavatus (strain ATCC 1007 / CBS 513.65 / DSM 816 / NCTC 3887 / NRRL 1 / QM 1276 / 107): ACLA_019890 (A1CNR3)
- Aspergillus fischeri (strain ATCC 1020 / DSM 3700 / CBS 544.65 / FGSC A1164 / JCM 1740 / NRRL 181 / WB 181) (Neosartorya fischeri): NFIA_009950 (A1D1M2)
- Aspergillus flavus (strain ATCC 200026 / FGSC A1120 / IAM 13836 / NRRL 3357 / JCM 12722 / SRRC 167): AFLA_083920 (B8MZA3)
- Aspergillus fumigatus (strain ATCC MYA-4609 / CBS 101355 / FGSC A1100 / Af293) (Neosartorya fumigata): AFUA_1G15450 (Q4WRQ7)
- Aspergillus fumigatus (strain CBS 144.89 / FGSC A1163 / CEA10) (Neosartorya fumigata): AFUB_015000 (B0XNF8)
- Aspergillus nidulans (strain FGSC A4 / ATCC 38163 / CBS 112.46 / NRRL 194 / M139) (Emericella nidulans): adB (Q5BEY7)
- Aspergillus niger (strain ATCC MYA-4892 / CBS 513.88 / FGSC A1513): An01g13920 (A2QB52)
- Aspergillus oryzae (strain ATCC 42149 / RIB 40) (Yellow koji mold): AO090005001150 (Q2UQQ2)
- Aspergillus terreus (strain NIH 2624 / FGSC A1156): ATEG_05239 (Q0CM45)
- Azoarcus olearius: purA (A1K400)
- Azobacteroides pseudotrichonymphae genomovar. CFP2: purA (B6YR45)
- Azorhizobium caulinodans (strain ATCC 43989 / DSM 5975 / JCM 20966 / LMG 6465 / NBRC 14845 / NCIMB 13405 / ORS 571): purA (A8I1V7)
- Azotobacter vinelandii (strain DJ / ATCC BAA-1303): purA (C1DLQ8)
- Babesia bovis: BBOV_II004950 (A7AU38)
- Bacillus anthracis: purA (Q81JI9)
- Bacillus cereus (strain ATCC 10987 / NRS 248): purA (Q72WW1)
- Bacillus cereus (strain ATCC 14579 / DSM 31 / CCUG 7414 / JCM 2152 / NBRC 15305 / NCIMB 9373 / NCTC 2599 / NRRL B-3711): purA (Q814H1)
- Bacillus cereus (strain ZK / E33L): purA (Q630D5)
- Bacillus cytotoxicus (strain DSM 22905 / CIP 110041 / 391-98 / NVH 391-98): purA (A7GVN0)
- Bacillus licheniformis (strain ATCC 14580 / DSM 13 / JCM 2505 / CCUG 7422 / NBRC 12200 / NCIMB 9375 / NCTC 10341 / NRRL NRS-1264 / Gibson 46): purA (Q65CR5)
- Bacillus pumilus (strain SAFR-032): purA (A8FJC0)
- Bacillus subtilis (strain 168): purA (P29726)
- Bacillus thuringiensis (strain Al Hakam): purA (A0RLP6)
- Bacillus thuringiensis subsp. konkukian (strain 97-27): purA (Q6HAG9)
- Bacillus velezensis (strain DSM 23117 / BGSC 10A6 / LMG 26770 / FZB42) (Bacillus amyloliquefaciens subsp. plantarum): purA (A7ZAP4)
- Bacteroides fragilis (strain ATCC 25285 / DSM 2151 / CCUG 4856 / JCM 11019 / LMG 10263 / NCTC 9343 / Onslow / VPI 2553 / EN-2): purA (Q5LAD5)
- Bacteroides fragilis (strain YCH46): purA (Q64QR7)
- Bacteroides thetaiotaomicron (strain ATCC 29148 / DSM 2079 / JCM 5827 / CCUG 10774 / NCTC 10582 / VPI-5482 / E50): purA (Q8A6N4)
- Bartonella bacilliformis (strain ATCC 35685 / KC583 / Herrer 020/F12,63): purA (A1URK5)
- Bartonella henselae (strain ATCC 49882 / DSM 28221 / CCUG 30454 / Houston 1) (Rochalimaea henselae): purA (Q6G4G5)
- Bartonella quintana (strain Toulouse) (Rochalimaea quintana): purA (Q6G1A4)
- Bartonella tribocorum (strain DSM 28219 / CCUG 45778 / CIP 105476 / IBS 506): purA (A9IQ57)
- Baumannia cicadellinicola subsp. Homalodisca coagulata: purA (Q1LSQ9)
- Bdellovibrio bacteriovorus (strain ATCC 15356 / DSM 50701 / NCIMB 9529 / HD100): purA (Q6MN06)
- Beijerinckia indica subsp. indica (strain ATCC 9039 / DSM 1715 / NCIMB 8712): purA (B2ICM9)
- Beutenbergia cavernae (strain ATCC BAA-8 / DSM 12333 / CCUG 43141 / JCM 11478 / NBRC 16432 / NCIMB 13614 / HKI 0122): purA (C5C333)
- Bifidobacterium adolescentis (strain ATCC 15703 / DSM 20083 / NCTC 11814 / E194a): purA (A0ZZG5)
- Bifidobacterium animalis subsp. lactis (strain AD011): purA (B8DVC2)
- Bifidobacterium longum (strain DJO10A): purA (B3DNT3)
- Bifidobacterium longum (strain NCC 2705): purA (Q8G6T9)
- Bifidobacterium longum subsp. infantis (strain ATCC 15697 / DSM 20088 / JCM 1222 / NCTC 11817 / S12): purA (B7GT29)
- Blastomyces gilchristii (strain SLH14081) (Blastomyces dermatitidis): BDBG_03049 (C5JKJ6)
- Blochmanniella floridana: purA (Q7VQP1)
- Blochmanniella pennsylvanica (strain BPEN): purA (Q494F3)
- Bordetella avium (strain 197N): purA (Q2KYA7)
- Bordetella bronchiseptica (strain ATCC BAA-588 / NCTC 13252 / RB50) (Alcaligenes bronchisepticus): purA (Q7WHP1)
- Bordetella parapertussis (strain 12822 / ATCC BAA-587 / NCTC 13253): purA (Q7W6Q7)
- Bordetella pertussis (strain Tohama I / ATCC BAA-589 / NCTC 13251): purA (Q7VWM1)
- Bordetella petrii (strain ATCC BAA-461 / DSM 12804 / CCUG 43448 / CIP 107267 / Se-1111R): purA (A9IK82)
- Borrelia duttonii (strain Ly): purA (B5RLY1)
- Borrelia recurrentis (strain A1): purA (B5RRM9)
- Borrelia turicatae (strain 91E135): purA (A1QZK9)
- Bos taurus (Bovine): ADSS1 (A5PJR4), ADSS2 (A7MBG0)
- Brachyspira hyodysenteriae (strain ATCC 49526 / WA1): purA (C0R2E2)
- Bradyrhizobium diazoefficiens (strain JCM 10833 / BCRC 13528 / IAM 13628 / NBRC 14792 / USDA 110): purA (Q89EM1)
- Bradyrhizobium sp. (strain BTAi1 / ATCC BAA-1182): purA (A5ED09)
- Bradyrhizobium sp. (strain ORS 278): purA (A4Z0B8)
- Brevibacillus brevis (strain 47 / JCM 6285 / NBRC 100599): purA (C0ZA40)
- Brucella abortus (strain 2308): purA (Q2YQI5)
- Brucella abortus biovar 1 (strain 9-941): purA (P0C115)
- Brucella anthropi (strain ATCC 49188 / DSM 6882 / CCUG 24695 / JCM 21032 / LMG 3331 / NBRC 15819 / NCTC 12168 / Alc 37) (Ochrobactrum anthropi): purA (A6WY94)
- Brucella canis (strain ATCC 23365 / NCTC 10854 / RM-666): purA (A9M7I3)
- Brucella melitensis biotype 1 (strain ATCC 23456 / CCUG 17765 / NCTC 10094 / 16M): purA (P65878)
- Brucella melitensis biotype 2 (strain ATCC 23457): purA (C0REU7)
- Brucella ovis (strain ATCC 25840 / 63/290 / NCTC 10512): purA (A5VS40)
- Brucella suis (strain ATCC 23445 / NCTC 10510): purA (A9WWG0)
- Brucella suis biovar 1 (strain 1330): purA (P65879)
- Brugia malayi (Filarial nematode worm): Bm1_50695 (A8QE42)
- Buchnera aphidicola subsp. Acyrthosiphon pisum (strain 5A): purA (B8D8D0)
- Buchnera aphidicola subsp. Acyrthosiphon pisum (strain APS) (Acyrthosiphon pisum symbiotic bacterium): purA (P57629)
- Buchnera aphidicola subsp. Acyrthosiphon pisum (strain Tuc7): purA (B8D887)
- Buchnera aphidicola subsp. Baizongia pistaciae (strain Bp): purA (P59428)
- Buchnera aphidicola subsp. Schizaphis graminum (strain Sg): purA (Q8K916)
- Burkholderia lata (strain ATCC 17760 / DSM 23089 / LMG 22485 / NCIMB 9086 / R18194 / 383): purA1 (Q39FS0), purA2 (Q39PN9)
- Burkholderia mallei (strain ATCC 23344): purA (Q62JX6)
- Burkholderia mallei (strain NCTC 10229): purA (A2S2B3)
- Burkholderia mallei (strain NCTC 10247): purA (A3MK63)
- Burkholderia mallei (strain SAVP1): purA (A1V4I9)
- Burkholderia pseudomallei (strain 1106a): purA (A3NVV9)
- Burkholderia pseudomallei (strain 1710b): purA (Q3JRR4)
- Burkholderia pseudomallei (strain 668): purA (A3NA42)
- Burkholderia pseudomallei (strain K96243): purA (Q63US2)
- Burkholderia thailandensis (strain ATCC 700388 / DSM 13276 / CCUG 48851 / CIP 106301 / E264): purA (Q2SWD3)
- Caenorhabditis briggsae: adss-1 (A8X7H5)
- Caenorhabditis elegans: adss-1 (P91134)
- Caldanaerobacter subterraneus subsp. tengcongensis (strain DSM 15242 / JCM 11007 / NBRC 100824 / MB4) (Thermoanaerobacter tengcongensis): purA (Q8R6T8)
- Caldicellulosiruptor bescii (strain ATCC BAA-1888 / DSM 6725 / KCTC 15123 / Z-1320) (Anaerocellum thermophilum): purA (B9MLK0)
- Caldicellulosiruptor saccharolyticus (strain ATCC 43494 / DSM 8903 / Tp8T 6331): purA (A4XML6)
- Campylobacter concisus (strain 13826): purA (A7ZFJ4)
- Campylobacter curvus (strain 525.92): purA (A7H0A8)
- Campylobacter fetus subsp. fetus (strain 82-40): purA (A0RMY9)
- Campylobacter hominis (strain ATCC BAA-381 / DSM 21671 / CCUG 45161 / LMG 19568 / NCTC 13146 / CH001A): purA (A7I328)
- Campylobacter jejuni (strain RM1221): purA (Q5HST3)
- Campylobacter jejuni subsp. doylei (strain ATCC BAA-1458 / RM4099 / 269.97): purA (A7H5L7)
- Campylobacter jejuni subsp. jejuni serotype O:2 (strain ATCC 700819 / NCTC 11168): purA (Q9PMG4)
- Campylobacter jejuni subsp. jejuni serotype O:23/36 (strain 81-176): purA (A1W1A5)
- Campylobacter jejuni subsp. jejuni serotype O:6 (strain 81116 / NCTC 11828): purA (A8FNG4)
- Campylobacter lari (strain RM2100 / D67 / ATCC BAA-1060): purA (B9KF91)
- Candida albicans (strain SC5314 / ATCC MYA-2876) (Yeast): ADE12 (P0CH96)
- Candida albicans (strain WO-1) (Yeast): ADE12 (P0CH97)
- Candida dubliniensis (strain CD36 / ATCC MYA-646 / CBS 7987 / NCPF 3949 / NRRL Y-17841) (Yeast): CD36_09080 (B9W8Y2)
- Candida glabrata (strain ATCC 2001 / BCRC 20586 / JCM 3761 / NBRC 0622 / NRRL Y-65 / CBS 138) (Yeast) (Nakaseomyces glabratus): CAGL0K05027g (Q6FMU9)
- Candida tropicalis (strain ATCC MYA-3404 / T1) (Yeast): CTRG_03394 (C5MBF2)
- Capsicum frutescens (Cayenne pepper) (Tabasco pepper): PURA1 (A9XLE1), PURA2 (A9XLE2)
- Carboxydothermus hydrogenoformans (strain ATCC BAA-161 / DSM 6008 / Z-2901): purA (Q3A8S5)
- Caulobacter sp. (strain K31): purA (B0T890)
- Caulobacter vibrioides (strain ATCC 19089 / CIP 103742 / CB 15) (Caulobacter crescentus): purA (Q9A3U9)
- Caulobacter vibrioides (strain NA1000 / CB15N) (Caulobacter crescentus): purA (B8H3C9)
- Cereibacter sphaeroides (strain ATCC 17023 / DSM 158 / JCM 6121 / CCUG 31486 / LMG 2827 / NBRC 12203 / NCIMB 8253 / ATH 2.4.1.) (Rhodobacter sphaeroides): purA (Q3J0Z3)
- Cereibacter sphaeroides (strain ATCC 17025 / ATH 2.4.3) (Rhodobacter sphaeroides): purA (A4WQW4)
- Cereibacter sphaeroides (strain ATCC 17029 / ATH 2.4.9) (Rhodobacter sphaeroides): purA (A3PL98)
- Cereibacter sphaeroides (strain KD131 / KCTC 12085) (Rhodobacter sphaeroides): purA (B9KKA7)
- Chaetomium globosum (strain ATCC 6205 / CBS 148.51 / DSM 1962 / NBRC 6347 / NRRL 1970) (Soil fungus): CHGG_03156 (Q2H9E8)
- Chelativorans sp. (strain BNC1): purA (Q11DJ4)
- Chlamydomonas reinhardtii (Chlamydomonas smithii): PURA (A8IW34)
- Chlorobaculum parvum (strain DSM 263 / NCIMB 8327) (Chlorobium vibrioforme subsp. thiosulfatophilum): purA (B3QQZ0)
- Chlorobaculum tepidum (strain ATCC 49652 / DSM 12025 / NBRC 103806 / TLS) (Chlorobium tepidum): purA (Q8KAK6)
- Chlorobium chlorochromatii (strain CaD3): purA (Q3APK8)
- Chlorobium limicola (strain DSM 245 / NBRC 103803 / 6330): purA (B3EGV7)
- Chlorobium luteolum (strain DSM 273 / BCRC 81028 / 2530) (Pelodictyon luteolum): purA (Q3B6D0)
- Chlorobium phaeobacteroides (strain DSM 266 / SMG 266 / 2430): purA (A1BJ01)
- Chlorobium phaeovibrioides (strain DSM 265 / 1930) (Prosthecochloris vibrioformis (strain DSM 265)): purA (A4SCU2)
- Christiangramia forsetii (strain DSM 17595 / CGMCC 1.15422 / KT0803) (Gramella forsetii): purA (A0LZF7)
- Chromobacterium violaceum (strain ATCC 12472 / DSM 30191 / JCM 1249 / CCUG 213 / NBRC 12614 / NCIMB 9131 / NCTC 9757 / MK): purA1 (Q7P071), purA2 (Q7NS98)
- Chromohalobacter israelensis (strain ATCC BAA-138 / DSM 3043 / CIP 106854 / NCIMB 13768 / 1H11) (Chromohalobacter salexigens): purA (Q1QY21)
- Citrifermentans bemidjiense (strain ATCC BAA-1014 / DSM 16622 / JCM 12645 / Bem) (Geobacter bemidjiensis): purA (B5ECF3)
- Citrobacter koseri (strain ATCC BAA-895 / CDC 4225-83 / SGSC4696): purA (A8AMM3)
- Clostridioides difficile (strain 630) (Peptoclostridium difficile): purA (Q181Q7)
- Clostridium acetobutylicum (strain ATCC 824 / DSM 792 / JCM 1419 / IAM 19013 / LMG 5710 / NBRC 13948 / NRRL B-527 / VKM B-1787 / 2291 / W): purA (Q97D87)
- Clostridium beijerinckii (strain ATCC 51743 / NCIMB 8052) (Clostridium acetobutylicum): purA (A6M3K0)
- Clostridium botulinum (strain 657 / Type Ba4): purA (C3KWG8)
- Clostridium botulinum (strain ATCC 19397 / Type A): purA (A7FZF9)
- Clostridium botulinum (strain Alaska E43 / Type E3): purA (B2V1S6)
- Clostridium botulinum (strain Eklund 17B / Type B): purA (B2TRE4)
- Clostridium botulinum (strain Hall / ATCC 3502 / NCTC 13319 / Type A): purA (A5I7Y9)
- Clostridium botulinum (strain Kyoto / Type A2): purA (C1FNL8)
- Clostridium botulinum (strain Langeland / NCTC 10281 / Type F): purA (A7GJL2)
- Clostridium botulinum (strain Loch Maree / Type A3): purA (B1KU85)
- Clostridium botulinum (strain Okra / Type B1): purA (B1IHP2)
- Clostridium kluyveri (strain ATCC 8527 / DSM 555 / NBRC 12016 / NCIMB 10680 / K1): purA (A5N4D3)
- Clostridium novyi (strain NT): purA (A0PXA8)
- Clostridium perfringens (strain 13 / Type A): purA (Q8XH63)
- Coccidioides posadasii (strain C735) (Valley fever fungus): CPC735_008660 (C5PAD0)
- Colwellia psychrerythraea (strain 34H / ATCC BAA-681) (Vibrio psychroerythus): purA (Q48A17)
- Coprinopsis cinerea (strain Okayama-7 / 130 / ATCC MYA-4618 / FGSC 9003) (Inky cap fungus) (Hormographiella aspergillata): CC1G_10072 (A8NDT2)
- Corynebacterium ammoniagenes (Brevibacterium ammoniagenes): purA (Q9RHX5)
- Corynebacterium aurimucosum (strain ATCC 700975 / DSM 44827 / CIP 107346 / CN-1) (Corynebacterium nigricans): purA (C3PJK0)
- Corynebacterium diphtheriae (strain ATCC 700971 / NCTC 13129 / Biotype gravis): purA (Q6NF38)
- Corynebacterium efficiens (strain DSM 44549 / YS-314 / AJ 12310 / JCM 11189 / NBRC 100395): purA (Q8FMB0)
- Corynebacterium glutamicum (strain ATCC 13032 / DSM 20300 / JCM 1318 / BCRC 11384 / CCUG 27702 / LMG 3730 / NBRC 12168 / NCIMB 10025 / NRRL B-2784 / 534): purA (Q8NM16)
- Corynebacterium glutamicum (strain R): purA (A4QHG2)
- Corynebacterium jeikeium (strain K411): purA (Q4JXT3)
- Corynebacterium urealyticum (strain ATCC 43042 / DSM 7109): purA (B1VHT9)
- Coxiella burnetii (strain CbuG_Q212) (Coxiella burnetii (strain Q212)): purA (B6J083)
- Coxiella burnetii (strain CbuK_Q154) (Coxiella burnetii (strain Q154)): purA (B6J734)
- Coxiella burnetii (strain Dugway 5J108-111): purA (A9KCC7)
- Coxiella burnetii (strain RSA 331 / Henzerling II): purA (A9NCS8)
- Coxiella burnetii (strain RSA 493 / Nine Mile phase I): purA (Q83CV4)
- Crocosphaera subtropica (strain ATCC 51142 / BH68) (Cyanothece sp. (strain ATCC 51142)): purA (B1WSJ0)
- Cronobacter sakazakii (strain ATCC BAA-894) (Enterobacter sakazakii): purA (A7MM94)
- Cryptococcus deneoformans (strain B-3501A) (Cryptococcus neoformans var. neoformans serotype D): CNBC2420 (P0CQ35)
- Cryptococcus deneoformans (strain JEC21 / ATCC MYA-565) (Cryptococcus neoformans var. neoformans serotype D): CNC04750 (P0CQ34)
- Culex quinquefasciatus (Southern house mosquito) (Culex pungens): CPIJ003725 (B0W9B4)
- Cupriavidus metallidurans (strain ATCC 43123 / DSM 2839 / NBRC 102507 / CH34) (Ralstonia metallidurans): purA (Q1LLK1)
- Cupriavidus pinatubonensis (strain JMP 134 / LMG 1197) (Cupriavidus necator (strain JMP 134)): purA1 (Q46ZJ3), purA2 (Q46QQ8)
- Cutibacterium acnes (strain DSM 16379 / KPA171202) (Propionibacterium acnes): purA (Q6A6A3)
- Cyanothece sp. (strain PCC 7425 / ATCC 29141): purA (B8HY86)
- Cytophaga hutchinsonii (strain ATCC 33406 / DSM 1761 / CIP 103989 / NBRC 15051 / NCIMB 9469 / D465): purA (Q11UE6)
- Danio rerio (Zebrafish) (Brachydanio rerio): adss1 (Q6NSN5), adss2 (Q568F6)
- Debaryomyces hansenii (strain ATCC 36239 / CBS 767 / BCRC 21394 / JCM 1990 / NBRC 0083 / IGC 2968) (Yeast) (Torulaspora hansenii): DEHA2C10846g (Q6BUG5)
- Dechloromonas aromatica (strain RCB): purA (Q47BS7)
- Dehalococcoides mccartyi (strain ATCC BAA-2100 / JCM 16839 / KCTC 5957 / BAV1): purA (A5FQS4)
- Dehalococcoides mccartyi (strain ATCC BAA-2266 / KCTC 15142 / 195) (Dehalococcoides ethenogenes (strain 195)): purA (Q3Z7V0)
- Dehalococcoides mccartyi (strain CBDB1): purA (Q3ZXV0)
- Deinococcus deserti (strain DSM 17065 / CIP 109153 / LMG 22923 / VCD115): purA (C1CZ40)
- Deinococcus geothermalis (strain DSM 11300 / CIP 105573 / AG-3a): purA (Q1J1X6)
- Deinococcus radiodurans (strain ATCC 13939 / DSM 20539 / JCM 16871 / CCUG 27074 / LMG 4051 / NBRC 15346 / NCIMB 9279 / VKM B-1422 / R1): purA (Q9RYB5)
- Delftia acidovorans (strain DSM 14801 / SPH-1): purA (A9BMU3)
- Desulfatibacillum aliphaticivorans: purA (B8FB83)
- Desulfitobacterium hafniense (strain DSM 10664 / DCB-2): purA (B8G0I5)
- Desulfitobacterium hafniense (strain Y51): purA (Q24MC6)
- Desulforamulus reducens (strain ATCC BAA-1160 / DSM 100696 / MI-1) (Desulfotomaculum reducens): purA (A4J9P7)
- Desulforapulum autotrophicum (strain ATCC 43914 / DSM 3382 / VKM B-1955 / HRM2) (Desulfobacterium autotrophicum): purA (C0QB49)
- Desulforudis audaxviator (strain MP104C): purA (B1I6P8)
- Desulfosudis oleivorans (strain DSM 6200 / JCM 39069 / Hxd3) (Desulfococcus oleovorans): purA (A8ZTF0)
- Desulfotalea psychrophila (strain LSv54 / DSM 12343): purA (Q6AN65)
- Desulfovibrio desulfuricans (strain ATCC 27774 / DSM 6949 / MB): purA (B8J4N1)
- Dichelobacter nodosus (strain VCS1703A): purA (A5EVE1)
- Dictyostelium discoideum (Social amoeba): purA (P21900)
- Dinoroseobacter shibae (strain DSM 16493 / NCIMB 14021 / DFL 12): purA (A8LIN4)
- Drosophila ananassae (Fruit fly): GF17012 (B3M343)
- Drosophila erecta (Fruit fly): GG15093 (B3P321)
- Drosophila grimshawi (Hawaiian fruit fly) (Idiomyia grimshawi): GH15927 (B4JUE4)
- Drosophila melanogaster (Fruit fly): Adss (Q9Y0Y2)
- Drosophila mojavensis (Fruit fly): GI22153 (B4K8W7)
- Drosophila persimilis (Fruit fly): GL24277 (B4G518)
- Drosophila pseudoobscura pseudoobscura (Fruit fly): GA14431 (Q299D3)
- Drosophila sechellia (Fruit fly): GM23154 (B4II68)
- Drosophila virilis (Fruit fly): GJ24271 (B4LWK0)
- Drosophila willistoni (Fruit fly): GK22693 (B4NFS5)
- Drosophila yakuba (Fruit fly): GE25034 (B4PPT4)
- Ectopseudomonas mendocina (strain ymp) (Pseudomonas mendocina): purA (A4XPZ3)
- Edwardsiella ictaluri (strain 93-146): purA (O31047)
- Ehrlichia canis (strain Jake): purA (Q3YRQ6)
- Ehrlichia chaffeensis (strain ATCC CRL-10679 / Arkansas): purA (Q2GH05)
- Ehrlichia ruminantium (strain Gardel): purA (Q5FFQ3)
- Ehrlichia ruminantium (strain Welgevonden): purA (Q5HAW8)
- Ehrlichia sennetsu (strain ATCC VR-367 / Miyayama) (Neorickettsia sennetsu): purA (Q2GEH7)
- Endomicrobium trichonymphae: purA (B1H0H8)
- Enterobacter sp. (strain 638): purA (A4W5R8)
- Enterococcus faecalis (strain ATCC 700802 / V583): purA (Q839Y4)
- Eremothecium gossypii (strain ATCC 10895 / CBS 109.51 / FGSC 9923 / NRRL Y-1056) (Yeast) (Ashbya gossypii): ABL186W (Q75E56)
- Erwinia tasmaniensis (strain DSM 17950 / CFBP 7177 / CIP 109463 / NCPPB 4357 / Et1/99): purA (B2VCW8)
- Erythrobacter litoralis (strain HTCC2594): purA (Q2NCV0)
- Escherichia coli (strain 55989 / EAEC): purA (B7LC36)
- Escherichia coli (strain ATCC 8739 / DSM 1576 / NBRC 3972 / NCIMB 8545 / WDCM 00012 / Crooks): purA (B1IT29)
- Escherichia coli (strain K12 / DH10B): purA (B1XDS8)
- Escherichia coli (strain K12 / MC4100 / BW2952): purA (C4ZR54)
- Escherichia coli (strain K12): purA (P0A7D4)
- Escherichia coli (strain SE11): purA (B6I281)
- Escherichia coli (strain SMS-3-5 / SECEC): purA (B1LQJ7)
- Escherichia coli (strain UTI89 / UPEC): purA (Q1R383)
- Escherichia coli O127:H6 (strain E2348/69 / EPEC): purA (B7UQI6)
- Escherichia coli O139:H28 (strain E24377A / ETEC): purA (A7ZV47)
- Escherichia coli O157:H7: purA (P0A7D6)
- Escherichia coli O157:H7 (strain EC4115 / EHEC): purA (B5Z2I3)
- Escherichia coli O17:K52:H18 (strain UMN026 / ExPEC): purA (B7NGB1)
- Escherichia coli O1:K1 / APEC: purA (A1AJ82)
- Escherichia coli O45:K1 (strain S88 / ExPEC): purA (B7MKY1)
- Escherichia coli O6:H1 (strain CFT073 / ATCC 700928 / UPEC): purA (P0A7D5)
- Escherichia coli O6:K15:H31 (strain 536 / UPEC): purA (Q0T9L6)
- Escherichia coli O7:K1 (strain IAI39 / ExPEC): purA (B7NTN3)
- Escherichia coli O8 (strain IAI1): purA (B7M8T7)
- Escherichia coli O81 (strain ED1a): purA (B7MSJ5)
- Escherichia coli O9:H4 (strain HS): purA (A8A7S2)
- Escherichia fergusonii (strain ATCC 35469 / DSM 13698 / CCUG 18766 / IAM 14443 / JCM 21226 / LMG 7866 / NBRC 102419 / NCTC 12128 / CDC 0568-73): purA (B7LLV9)
- Exiguobacterium artemiae (strain DSM 17290 / CCUG 55495 / CIP 109462 / JCM 13490 / 255-15) (Exiguobacterium sibiricum): purA (B1YG93)
- Exiguobacterium sp. (strain ATCC BAA-1283 / AT1b): purA (C4L014)
- Fervidobacterium nodosum (strain ATCC 35602 / DSM 5306 / Rt17-B1): purA (A7HMJ8)
- Finegoldia magna (strain ATCC 29328 / DSM 20472 / WAL 2508) (Peptostreptococcus magnus): purA (B0RZL3)
- Flavobacterium johnsoniae (strain ATCC 17061 / DSM 2064 / JCM 8514 / BCRC 14874 / CCUG 350202 / NBRC 14942 / NCIMB 11054 / UW101) (Cytophaga johnsonae): purA (A5FHR3)
- Flavobacterium psychrophilum (strain ATCC 49511 / DSM 21280 / CIP 103535 / JIP02/86): purA (A6H0U4)
- Francisella philomiragia subsp. philomiragia (strain ATCC 25017 / CCUG 19701 / FSC 153 / O#319-036): purA (B0TVV8)
- Francisella tularensis subsp. holarctica (strain FTNF002-00 / FTA): purA (A7NEW1)
- Francisella tularensis subsp. holarctica (strain LVS): purA (Q2A167)
- Francisella tularensis subsp. holarctica (strain OSU18): purA (Q0BJY9)
- Francisella tularensis subsp. mediasiatica (strain FSC147): purA (B2SE78)
- Francisella tularensis subsp. novicida (strain ATCC 15482 / CCUG 33449 / U112): purA (A0Q4C3)
- Francisella tularensis subsp. tularensis (strain FSC 198): purA (Q14JN1)
- Francisella tularensis subsp. tularensis (strain SCHU S4 / Schu 4): purA (Q5NI78)
- Francisella tularensis subsp. tularensis (strain WY96-3418): purA (A4J037)
- Frankia alni (strain DSM 45986 / CECT 9034 / ACN14a): purA (Q0RBA3)
- Frankia casuarinae (strain DSM 45818 / CECT 9043 / HFP020203 / CcI3): purA (Q2J4S8)
- Fusarium vanettenii (strain ATCC MYA-4622 / CBS 123669 / FGSC 9596 / NRRL 45880 / 77-13-4) (Fusarium solani subsp. pisi): NECHADRAFT_40313 (C7Z193)
- Fusobacterium nucleatum: purA (O68581)
- Fusobacterium nucleatum subsp. nucleatum (strain ATCC 25586 / DSM 15643 / BCRC 10681 / CIP 101130 / JCM 8532 / KCTC 2640 / LMG 13131 / VPI 4355): purA (P58793)
- Gallus gallus (Chicken): ADSS2 (Q5ZJL5)
- Geobacillus kaustophilus (strain HTA426): purA (Q5KU76)
- Geobacillus sp. (strain WCH70): purA (C5D9W9)
- Geobacillus thermodenitrificans (strain NG80-2): purA (A4ITU9)
- Geobacter metallireducens (strain ATCC 53774 / DSM 7210 / GS-15): purA (Q39QK1)
- Geobacter sp. (strain M21): purA (C6DZQ7)
- Geobacter sulfurreducens (strain ATCC 51573 / DSM 12127 / PCA): purA (Q747F9)
- Geotalea daltonii (strain DSM 22248 / JCM 15807 / FRC-32) (Geobacter daltonii): purA (B9M1R2)
- Geotalea uraniireducens (strain Rf4) (Geobacter uraniireducens): purA (A5GC19)
- Gillisella ampelina (strain ATCC BAA-846 / DSM 112012 / S4) (Agrobacterium vitis): purA (B9JRD7)
- Glaesserella parasuis serovar 5 (strain SH0165) (Haemophilus parasuis): purA (B8F8E6)
- Gloeobacter violaceus (strain ATCC 29082 / PCC 7421): purA (Q7NG93)
- Gloeothece citriformis (strain PCC 7424) (Cyanothece sp. (strain PCC 7424)): purA (B7KCX9)
- Gluconacetobacter diazotrophicus (strain ATCC 49037 / DSM 5601 / CCUG 37298 / CIP 103539 / LMG 7603 / PAl5): purA (A9HLQ1)
- Gluconobacter oxydans (strain 621H) (Gluconobacter suboxydans): purA (Q5FQZ9)
- Granulibacter bethesdensis (strain ATCC BAA-1260 / CGDNIH1): purA (Q0BTV7)
- Haemophilus ducreyi (strain 35000HP / ATCC 700724): purA (Q7VKR5)
- Haemophilus influenzae (strain 86-028NP): purA (Q4QL68)
- Haemophilus influenzae (strain ATCC 51907 / DSM 11121 / KW20 / Rd): purA (P45283)
- Haemophilus influenzae (strain PittEE): purA (A5UCM6)
- Haemophilus influenzae (strain PittGG): purA (A5UIZ2)
- Hahella chejuensis (strain KCTC 2396): purA (Q2SBC8)
- Halalkalibacterium halodurans (strain ATCC BAA-125 / DSM 18197 / FERM 7344 / JCM 9153 / C-125) (Bacillus halodurans): purA (Q9K5R0)
- Haloarcula marismortui (strain ATCC 43049 / DSM 3752 / JCM 8966 / VKM B-1809) (Halobacterium marismortui): purA (Q5V2N1)
- Halobacterium salinarum (strain ATCC 29341 / DSM 671 / R1): purA (B0R4U8)
- Halobacterium salinarum (strain ATCC 700922 / JCM 11081 / NRC-1) (Halobacterium halobium): purA (Q9HQM6)
- Halorhodospira halophila (strain DSM 244 / SL1) (Ectothiorhodospira halophila (strain DSM 244 / SL1)): purA (A1WUT0)
- Halothermothrix orenii (strain H 168 / OCM 544 / DSM 9562): purA (B8D1A3)
- Hamiltonella defensa subsp. Acyrthosiphon pisum (strain 5AT): purA (C4K3C2)
- Helicobacter acinonychis (strain Sheeba): purA (Q17W85)
- Helicobacter hepaticus (strain ATCC 51449 / 3B1): purA (Q7VHL2)
- Helicobacter pylori (strain ATCC 700392 / 26695) (Campylobacter pylori): purA (P56137)
- Helicobacter pylori (strain DSM 105292 / G27): purA (B5ZA21)
- Helicobacter pylori (strain HPAG1): purA (Q1CUP8)
- Helicobacter pylori (strain J99 / ATCC 700824) (Campylobacter pylori J99): purA (Q9ZMI1)
- Helicobacter pylori (strain P12): purA (B6JKI4)
- Helicobacter pylori (strain Shi470): purA (B2US87)
- Heliobacterium modesticaldum (strain ATCC 51547 / Ice1): purA (B0TA52)
- Herminiimonas arsenicoxydans: purA (A4G4L2)
- Histophilus somni (strain 129Pt) (Haemophilus somnus): purA (Q0I4Q5)
- Histophilus somni (strain 2336) (Haemophilus somnus): purA (B0UW92)
- Histoplasma mississippiense (Darling's disease fungus): HCAG_06743 (A6R8V2)
- Homo sapiens (Human): ADSS1 (Q8N142), ADSS2 (P30520)
- Hydrogenobaculum sp. (strain Y04AAS1): purA (B4U9K9)
- Hydrogenovibrio crunogenus (strain DSM 25203 / XCL-2) (Thiomicrospira crunogena): purA (Q31GN4)
- Hyphomonas neptunium (strain ATCC 15444): purA (Q0BXJ3)
- Idiomarina loihiensis (strain ATCC BAA-735 / DSM 15497 / L2-TR): purA (Q5QW95)
- Jannaschia sp. (strain CCS1): purA (Q28MG6)
- Kineococcus radiotolerans (strain ATCC BAA-149 / DSM 14245 / SRS30216): purA (A6WFJ3)
- Klebsiella pneumoniae subsp. pneumoniae (strain ATCC 700721 / MGH 78578): purA (A6TH93)
- Klebsiella variicola (strain 342) (Klebsiella pneumoniae): purA (B5Y325)
- Kluyveromyces lactis (strain ATCC 8585 / CBS 2359 / DSM 70799 / NBRC 1267 / NRRL Y-1140 / WM37) (Yeast) (Candida sphaerica): KLLA0D19426g (Q6CQ65)
- Kocuria rhizophila (strain ATCC 9341 / DSM 348 / NBRC 103217 / DC2201): purA (B2GL12)
- Komagataella phaffii (strain GS115 / ATCC 20864) (Yeast) (Pichia pastoris): PAS_chr4_0613 (C4R8E8)
- Koribacter versatilis (strain Ellin345): purA (Q1IJT2)
- Laccaria bicolor (strain S238N-H82 / ATCC MYA-4686) (Bicoloured deceiver) (Laccaria laccata var. bicolor): LACBIDRAFT_295311 (B0DQB9), LACBIDRAFT_333008 (B0DUI8)
- Lachancea thermotolerans (strain ATCC 56472 / CBS 6340 / NRRL Y-8284) (Yeast) (Kluyveromyces thermotolerans): KLTH0B08118g (C5DD42)
- Lacticaseibacillus casei (strain BL23) (Lactobacillus casei): purA (B3W7G1)
- Lacticaseibacillus paracasei (strain ATCC 334 / BCRC 17002 / CCUG 31169 / CIP 107868 / KCTC 3260 / NRRL B-441) (Lactobacillus paracasei): purA (Q03CT6)
- Lactiplantibacillus plantarum (strain ATCC BAA-793 / NCIMB 8826 / WCFS1) (Lactobacillus plantarum): purA (Q88SV6)
- Lactobacillus acidophilus (strain ATCC 700396 / NCK56 / N2 / NCFM): purA (Q5FHY4)
- Lactobacillus delbrueckii subsp. bulgaricus (strain ATCC 11842 / DSM 20081 / BCRC 10696 / JCM 1002 / NBRC 13953 / NCIMB 11778 / NCTC 12712 / WDCM 00102 / Lb 14): purA (Q1GBV4)
- Lactobacillus gasseri (strain ATCC 33323 / DSM 20243 / BCRC 14619 / CIP 102991 / JCM 1131 / KCTC 3163 / NCIMB 11718 / NCTC 13722 / AM63): purA (Q045S7)
- Lactobacillus helveticus (strain DPC 4571): purA (A8YTK4)
- Lactobacillus johnsonii (strain CNCM I-12250 / La1 / NCC 533): purA (Q74KY3)
- Lactococcus lactis subsp. cremoris (strain MG1363): purA (A2RN80)
- Lactococcus lactis subsp. cremoris (strain SK11): purA (Q02WK8)
- Lactococcus lactis subsp. lactis (strain IL1403) (Streptococcus lactis): purA (Q9CE93)
- Latilactobacillus sakei subsp. sakei (strain 23K) (Lactobacillus sakei subsp. sakei): purA (Q38ZL5)
- Lawsonia intracellularis (strain PHE/MN1-00): purA (Q1MRW8)
- Legionella pneumophila: purA (Q8RNM2)
- Legionella pneumophila (strain Corby): purA (A5IHA9)
- Legionella pneumophila (strain Lens): purA (Q5WZ56)
- Legionella pneumophila (strain Paris): purA (Q5X7Q5)
- Legionella pneumophila subsp. pneumophila (strain Philadelphia 1 / ATCC 33152 / DSM 7513): purA (Q5ZY86)
- Leifsonia xyli subsp. xyli (strain CTCB07): purA (Q6ACB0)
- Leishmania braziliensis: LbrM13_V2.0970 (A4H7A3)
- Leishmania donovani: ADSS (A7LBL2)
- Leishmania infantum: LinJ13.1120 (A4HVP7)
- Leishmania major: LmjF13.1190 (Q4QG35)
- Leptospira interrogans serogroup Icterohaemorrhagiae serovar Lai (strain 56601): purA (Q8F738)
- Leptospira interrogans serogroup Icterohaemorrhagiae serovar copenhageni (strain Fiocruz L1-130): purA (Q72PA7)
- Leuconostoc citreum (strain KM20): purA (B1N002)
- Leuconostoc mesenteroides subsp. mesenteroides (strain ATCC 8293 / DSM 20343 / BCRC 11652 / CCM 1803 / JCM 6124 / NCDO 523 / NBRC 100496 / NCIMB 8023 / NCTC 12954 / NRRL B-1118 / 37Y): purA (Q03W69)
- Levilactobacillus brevis (strain ATCC 367 / BCRC 12310 / CIP 105137 / JCM 1170 / LMG 11437 / NCIMB 947 / NCTC 947) (Lactobacillus brevis): purA (Q03TS9)
- Ligilactobacillus salivarius (strain UCC118) (Lactobacillus salivarius): purA (Q1WRH2)
- Limosilactobacillus fermentum (strain NBRC 3956 / LMG 18251) (Lactobacillus fermentum): purA (B2GEZ1)
- Limosilactobacillus reuteri (strain DSM 20016) (Lactobacillus reuteri): purA (A5VHM0)
- Limosilactobacillus reuteri subsp. reuteri (strain JCM 1112) (Lactobacillus reuteri): purA (B2G550)
- Listeria innocua serovar 6a (strain ATCC BAA-680 / CLIP 11262): purA (Q92FQ5)
- Listeria monocytogenes serotype 4a (strain HCC23): purA (B8DAL0)
- Listeria monocytogenes serotype 4b (strain CLIP80459): purA (C1KV62)
- Listeria monocytogenes serotype 4b (strain F2365): purA (Q725A8)
- Listeria monocytogenes serovar 1/2a (strain ATCC BAA-679 / EGD-e): purA (Q8YAR1)
- Listeria welshimeri serovar 6b (strain ATCC 35897 / DSM 20650 / CCUG 15529 / CIP 8149 / NCTC 11857 / SLCC 5334 / V8): purA (A0AEN2)
- Lodderomyces elongisporus (strain ATCC 11503 / CBS 2605 / JCM 1781 / NBRC 1676 / NRRL YB-4239) (Yeast) (Saccharomyces elongisporus): LELG_00479 (A5DSZ3)
- Lysinibacillus sphaericus (strain C3-41): purA (B1HPK4)
- Magnetococcus marinus (strain ATCC BAA-1437 / JCM 17883 / MC-1): purA (A0L7T9)
- Malacoplasma penetrans (strain HF-2) (Mycoplasma penetrans): purA (Q8EVI1)
- Malassezia globosa (strain ATCC MYA-4612 / CBS 7966) (Dandruff-associated fungus): MGL_2020 (A8Q0E3)
- Mannheimia succiniciproducens (strain KCTC 0769BP / MBEL55E): purA (Q65S32)

This is EC 6.3.4.4, adenylosuccinate synthase.
Other names: adenylosuccinate synthetase; IMP--aspartate ligase; succinoadenylic kinosynthetase
Class: Ligases (EC 6.-.-.-) > Forming carbon-nitrogen bonds (EC 6.3.-.-) > Other carbon--nitrogen ligases (EC 6.3.4.-) (part 1 of 2)
